Organism: Arabidopsis thaliana
Source: AraCyc 15.0

Steps:
1. L-phenylalanine + oxygen + a reduced [NADPH-hemoprotein reductase] => N-hydroxy-L-phenylalanine + an oxidized [NADPH-hemoprotein reductase] + H2O + H+
   enzyme: L-phenylalanine monooxygenase, encoded by AT5G05260.1; evidence: experimental, PMID 10799553
   enzyme: AT5G35917.1, encoded by AT5G35917.1; evidence: computational
   enzyme: phenylalanine N-monooxygenase, encoded by AT5G05260.2; evidence: computational
   enzyme: AT5G35920.1, encoded by AT5G35920.1; evidence: computational
2. N-hydroxy-L-phenylalanine + oxygen + a reduced [NADPH-hemoprotein reductase] => N,N-dihydroxy-L-phenylalanine + an oxidized [NADPH-hemoprotein reductase] + H2O
   enzyme: N-hydroxy-L-phenylalanine N-monooxygenase, encoded by AT5G05260.2; evidence: computational
   enzyme: N-hydroxy-L-phenylalanine monooxygenase, encoded by AT5G05260.1; evidence: experimental, PMID 10799553
   enzyme: AT5G35917.1, encoded by AT5G35917.1; evidence: computational
   enzyme: AT5G35920.1, encoded by AT5G35920.1; evidence: computational
3. H+ + N,N-dihydroxy-L-phenylalanine => (E)-phenylacetaldoxime + CO2 + H2O
   enzyme: N,N-dihydroxy-L-phenylalanine carboxy-lyase, encoded by AT5G05260.2; evidence: computational
   enzyme: AT5G35920.1, encoded by AT5G35920.1; evidence: computational
   enzyme: N,N-dihydroxy-L-phenylalanine decarboxylase, encoded by AT5G05260.1; evidence: experimental, PMID 10799553
   enzyme: AT5G35917.1, encoded by AT5G35917.1; evidence: computational
4. (E)-phenylacetaldoxime + oxygen + a reduced [NADPH-hemoprotein reductase] => 1-aci-nitro-2-ethylbenzene + an oxidized [NADPH-hemoprotein reductase] + H2O (EC 1.-.-.-)
   enzyme: CYP83B1 monooxygenase, encoded by AT4G31500.1; Km (Z)-phenylacetaldehyde oxime 188 µM; evidence: experimental, PMID 12970475. Note: Both CYP83A1 and CYP83B1 metabolize phenylacetaldoxime. However phenylacetaldoxime is a better substrate for CYP83B1. The Km of CYP83A1 for phenylacetaldoxime is 3-fold higher than that of CYP83B1. The catalytic efficiency (Kcat/Km) of CYP83B1 is 6 times higher than that of CYP83A1.
   enzyme: CYP83A1 phenylacetaldoxime monooxygenase, encoded by AT4G13770.1; Km (Z)-phenylacetaldehyde oxime 556 µM; evidence: experimental, PMID 12970475
5. 1-aci-nitro-2-ethylbenzene + glutathione => (Z)-1-(glutathione-S-yl)-2-phenyl-acetohydroximate + H2O (spontaneous)
6. (Z)-1-(glutathione-S-yl)-2-phenyl-acetohydroximate + H2O => (Z)-1-(glycylcystein-S-yl)-2-phenyl-acetohydroximate + L-glutamate (EC 3.4.19)
   enzyme: phenylacetohydroximoyl-glutathione gamma-glutamyl peptidase, encoded by AT4G30550.1, AT2G23960.1, AT4G30540.1, AT2G23970.1; evidence: computational
   enzyme: phenylacetohydroximoyl-glutathione gamma-glutamyl peptidase, encoded by AT4G30530.1; Km (Z)-1-(glutathione-S-yl)-2-phenyl-acetohydroximate 37 µM; evidence: experimental, PMID 19483696
7. (Z)-1-(glycylcystein-S-yl)-2-phenyl-acetohydroximate + H2O => H+ + (Z)-2-phenyl-1-thioacetohydroximate + L-seryl-glycine (EC 4.4.1)
   enzyme: (Z)-1-(glycylcystein-S-yl)-2-phenyl-acetohydroximate C-S lyase, encoded by AT4G28410.1, AT4G28420.2, AT2G24850.1; evidence: computational
   enzyme: alkylthiohydroximate C-S lyase, encoded by AT2G20610.1; evidence: experimental, PMID 14871316
8. UDP-α-D-glucose + (Z)-2-phenyl-1-thioacetohydroximate => desulfoglucotropeolin + UDP (EC 2.4.1.195)
   enzyme: N-hydroxythioamide S-β-glucosyltransferase, encoded by AT1G24100.1, UGT74F1 (AT2G43840.2); evidence: computational
   enzyme: AT1G24100.1, encoded by AT1G24100.1; evidence: computational
   enzyme: UDP-glucose:phenylacetothiohydroximate glucosyltransferase, gene not recorded; inhibited by Zn2+, Co2+, Cu2+; Km (Z)-2-phenyl-1-thioacetohydroximate 50 µM, UDP-D-glucose 460 µM; evidence: experimental, PMID 8373190, 12060294. Note: The enzyme activity is not affected by EDTA however is stimulated by Mg2+ or Ca2+ at a concentration of 10 mM. The enzyme activity is also stimulated by dithiothreitol and 2-mercaptoethanol. A gene encoding a thiohydroximate S-glucosyltransferase has been cloned from Brassica napus[PMID 12060294].
   enzyme: UDP-glucose:thiohydroximate S-glucosyltransferase, encoded by AT1G24100.1; Km (Z)-2-phenyl-1-thioacetohydroximate 5.8 µM, UDP-D-glucose 48 µM; evidence: experimental, PMID 15584955
9. desulfoglucotropeolin + 3'-phosphoadenylyl-sulfate => adenosine 3',5'-bisphosphate + H+ + glucotropeolin (EC 2.8.2.24)
   enzyme: benzyl-desulfoglucosinolate sulfotransferase, encoded by AtSOT16 (AT1G74100.1); Km desulfoglucotropeolin 100 µM, desulfoglucotropeolin 100 µM; evidence: experimental, PMID 15358770. Note: Indole-3-methyl-desulfoglucosinolate is the best substrate of AtST5a, followed by benzyl-desulfoglucosinolate.
   enzyme: benzyldesulfoglucosinolate sulfotransferase, encoded by AtSOT17 (AT1G18590.1); Km 3'-phosphoadenylyl-sulfate 25 µM, desulfoglucotropeolin 100 µM; evidence: experimental, PMID 16367753
   enzyme: benzyldesulfoglucosinolate sulfotransferase, encoded by AtSOT18 (AT1G74090.1); Km 3'-phosphoadenylyl-sulfate 60 µM, desulfoglucotropeolin 50 µM; evidence: experimental, PMID 16367753

Genes (20): CYP79A2, CYP79A3P, CYP79A4P, CYP83B1, CYP83A1, GGP3, AT2G23960, AT4G30540, AT2G23970, GGP1, AT4G28410, AT4G28420, TAT3, SUR1, UGT74B1, UGT74F1, SOT16, SOT17, SOT18, GGT4

Pathway name: glucosinolate biosynthesis from phenylalanine

Identifier: PWY-2821
Pathway class: Glucosinolate Biosynthesis
Evidence: experimental
References: PMID 12049923, 15358770, 14871316, 19483696, 10799553, 11553739, 12060294

Summary:
Glucosinolates are nitrogen and sulfur containing secondary metabolites found mainly in the order Capparales, which includes crop plants such as oilseed rape, and the model plant Arabidopsis of the Brassicaceae family. Glucosinolates play an important role in plant defense. They also give the typical sharp taste and odor to many members of the Brassicaceae family such as mustard. 

Glucosinolates are derived from amino acids including methionine, phenylalanine and tyrosine, and tryptophan, and are grouped into aliphatic, aromatic, and indolic glucosinolates, respectively. Most of our knowledge on glucosinolate metabolism came from studies in Arabidopsis. Arabidopsis accumulates over 30 different glucosinolates, of which the majority are aliphatic glucosinolates derived from chain elongated methionine (range from homomethionine to hexahomomethionine). The profile of these glucosinolates varies a lot among Arabidopsis ecotypes, a result of allelic variation of the genes involved in glucosinolate biosynthesis. 

The conversion of aldoxime to thiohydroximate in glucosinolate biosynthesis involves the incorporation of reduced sulfur. Cysteine was previously suggested to be the sulfur-donor. Recent evidence indicates, however, glutathione is more likely to be the sulfur-donating molecule [PMID 19483696].
